Ortholog: cucurbitadienol 11-hydroxylase / 11-oxocucurbitadienol 20-hydroxylase
KEGG ortholog K25060
Symbol: CYP87D18_20
EC: 1.14.14.71, 1.14.14.-

## Reactions catalysed
- Cucurbitadienol + 2 [Reduced NADPH---hemoprotein reductase] + 2 Oxygen <=> 11-Oxocucurbitadienol + 2 [Oxidized NADPH---hemoprotein reductase] + 3 H2O (R12007)
- 11-Oxocucurbitadienol + [Reduced NADPH---hemoprotein reductase] + Oxygen <=> 11-Carbonyl-20beta-hydroxycucurbitadienol + [Oxidized NADPH---hemoprotein reductase] + H2O (R12831)

## Pathways
- Biosynthesis of various alkaloids (map00996)
- Biosynthesis of secondary metabolites (map01110)

## Functional classification
- KEGG Orthology (KO) > Brite Hierarchies > Protein families: metabolism > Cytochrome P450
- Enzymes > 1. Oxidoreductases > 1.14  Acting on paired donors, with incorporation or reduction of molecular oxygen > 1.14.14  With reduced flavin or flavoprotein as one donor, and incorporation of one atom of oxygen into the other donor > 1.14.14.71  cucurbitadienol 11-hydroxylase
- Cytochrome P450 > Cytochrome P450, plant type > CYP87 family

## References
- Zhang J et al. Oxidation of Cucurbitadienol Catalyzed by CYP87D18 in the Biosynthesis of Mogrosides from Siraitia grosvenorii. Plant Cell Physiol 57:1000-7 (2016) PMID:26903528 [CYP87D18]
- Zhou Y et al. Convergence and divergence of bitterness biosynthesis and regulation in Cucurbitaceae. Nat Plants 2:16183 (2016) PMID:27892922 [CYP87D20]
